Regulon: XylR regulon
Organism: Bacillus licheniformis DSM 13
Source: RegPrecise 3
Regulator type: Transcription factor
Regulation mode: repressor
Size: 10 genes in 4 operons
Method: comparative genomics reconstruction; positions are relative to the first gene's start codon
Biological process: Xylose utilization
Effector: Xylose
Regulator family: ROK
Regulator locus tag: BLi04049
Regulog: XylR - Bacillales

Regulated operons:
- xylR. Site: TGTTTGTTTAACCATTAAACTAACT at -147 (score 6.4). Genes: xylR (BLi04049): Transcriptional repressor of the xylose metabolism, ROK family.
- xylA-xylB. Site: AGTTAGTTTAATGGTTAAACAAACA at -69 (score 6.4). Genes: xylA (BLi04048): Xylose isomerase (EC 5.3.1.5); xylB (BLi04047): Xylulose kinase (EC 2.7.1.17).
- gunA-gunB. Site: ACTTAGTTTATTGAACAAATAAACT at -202 (score 6.3). Genes: gunA (BLi01880): Endoglucanase 4 precursor (EC 3.2.1.4); gunB (BLi01881): endoglucanase A (Endo-1,4-beta-glucanase A)(Cellulase A)( EC 3.2.1.4 ).
- BLi03540-yurN-yurM-xylS-bglS. Site: ACTTAGTTTAGCTATTAAACTAACA at -52 (score 6). Genes: BLi03540: Possible alpha-xyloside ABC transporter, substrate-binding component; yurN (BLi03541): Possible alpha-xyloside ABC transporter, permease component; yurM (BLi03542): Possible alpha-xyloside ABC transporter, permease component; xylS (BLi03543): Alpha-glucosidase; bglS (BLi03544): Beta-glucosidase (EC 3.2.1.21).
